(carboxyethyl)arginine beta-lactam-synthase
KEGG ortholog K12674
Symbol: bls
EC: 6.3.3.4

Reactions catalysed
L-N2-(2-Carboxyethyl)arginine + ATP <=> Deoxyguanidinoproclavaminic acid + AMP + Diphosphate (R05467)

Pathways
Clavulanic acid biosynthesis (map00331)
Metabolic pathways (map01100)
Biosynthesis of secondary metabolites (map01110)

Modules
Clavaminate biosynthesis, arginine + glyceraldehyde-3P => clavaminate (M00674)

Functional classification
Enzymes > 6. Ligases > 6.3  Forming carbon-nitrogen bonds > 6.3.3  Cyclo-ligases > 6.3.3.4  (carboxyethyl)arginine beta-lactam-synthase

Cross-references
GO: 0034027

References
Bachmann BO et al. beta-Lactam synthetase: a new biosynthetic enzyme. Proc Natl Acad Sci U S A 95:9082-6 (1998) PMID:9689037
